MNXR134707: reaction in the MetaNetX namespace

Reaction: dehydrorabelomycin (MNXM5118) = Phenanthroviridone aglycon (MNXM9012)
Not balanced or not checked.
Compounds:
- dehydrorabelomycin (MNXM5118; chebi:31461), C19H12O5, charge 0, SMILES CC1=CC2=CC(O)=C3C(=O)C4=C(C=CC=C4O)C(=O)C3=C2C(O)=C1
- Phenanthroviridone aglycon (MNXM9012; chebi:31986), C20H12NO6*, charge 0, SMILES [*][C@H]1C(=O)OC2C3=CC(C)=CC(O)=C3C3=C(C(=O)C4=C(O)C=CC=C4C3=O)N21

The same reaction in each source database:
- ModelSEED rxn04504: Dehydrorabelomycin = Phenanthroviridone aglycon
